A KEGG ortholog group

Functional classification
KEGG Orthology (KO) > Brite Hierarchies > Protein families: genetic information processing > Ribosome biogenesis
KEGG Orthology (KO) > Brite Hierarchies > RNA family > Non-coding RNAs
Ribosome biogenesis > Related small nucleolar RNAs > Box C/D snoRNAs > SnoRNAs act as guides for 2'-O-ribose methylation
Non-coding RNAs > Small nucleolar RNA

This ortholog is small nucleolar RNA SNORD121.
KEGG ortholog K27137
Symbol: SNORD121

Genes in model organisms
Homo sapiens (human): SNORD121A, SNORD121B
Mus musculus (house mouse): Gm23090, Gm24837, Gm22888
Rattus norvegicus (rat): Snord121a, 120103358, Snord121b

References
Dieci G et al. Eukaryotic snoRNAs: a paradigm for gene expression flexibility. Genomics 94:83-8 (2009) PMID:19446021
